Type: synthetic organic

Targets:
A1 receptor [ADORA1] (agonist, full agonist, selective; pKi 6.5-9.4; human; PMID 7798201, 9920910, 15476669, 16444290, 15740718, 9827575, 16518376)
A2A receptor [Adora2a] (agonist, selective; pKi 6.0; rat)
A2A receptor [ADORA2A] (agonist, full agonist; pKi 6.1; human; PMID 15476669, 9459566, 16518376)
A2B receptor [ADORA2B] (agonist, full agonist; pKi 4.5-4.7; human; PMID 10496952, 16518376)
A3 receptor [ADORA3] (agonist, full agonist, selective; pKi 7.0-7.4; human; PMID 8234299, 15476669, 9459566, 16518376)

Ligand: cyclopentyladenosine